IL4 signaling
Homo sapiens pathway, WikiPathways WP395
Classified as: interleukin-4 signaling pathway; Interleukin mediated signaling pathway

IL-4 is a glycoprotein which is composed of 129 amino acids and has a molecular weight of 20kDa. IL-4 and IL-13 are produced by CD4+ cells and exhibit significant functional overlap. Both these cytokines play a critical role in the promotion of allergic responses. IL-4 is primarily involved in promoting the differentiation and proliferation of T helper 2 (TH2) cells and the synthesis of immunoglobulin E (IgE). Apart from its role in allergic responses including asthma, IL-4 was also found to regulate retinal progenitor proliferation, rod photoreceptor differentiation, cholinergic and GABAergic amacrine differentiation and neuroprotection and survival. IL-4 was also found to have regulatory effects in a number of neurological diseases including Alzheimer's disease, Multiple sclerosis, Experimental autoimmune encephelitis. It was also found to relieve inflammatory and neuropathic pain. IL-4 is capable of exerting its biological activities through interaction with two cell surface receptor complexes - Type I IL4 receptor and Type II IL4 Receptor. Both these receptor complexes comprise of a common IL4Rα (CD124) subunit, which is also the functional receptor chain. Type I IL-4 receptor is formed by the interaction of IL4Rα subunit with IL-2γc (CD132). Type II IL-4 receptor is formed by the interaction of IL-4Rα subunit with IL-13Rα. Interaction of IL-4 with its receptor results in receptor dimerization and activation. The Type I receptors activates JAK1 and 3, which are associated with the receptor subunits. The activated JAK phosphorylates tyrosine residues the cytoplasmic tails of the receptor which then serves as docking sites for a number of adaptor or signaling molecules including STAT6. Activated STAT6 dimerizes, translocated to the nucleus and transcriptionally actives genes responsive to IL-4. Many of the key functions of IL4 allergic disorders, including TH2 cell differentiation, airway hyper responsiveness, mucus cell metaplasia and IgE synthesis are dependent on STAT6 activation. Other phosphorylated tyrosine residue bind to proteins with phospho-tyrosine binding (PTB) motifs including IRS proteins. This results in the phosphorylation of the IRS proteins, which can then potentially activate the PI3K/AKT cascade by binding to the p85 subunit of PI3K or the Ras/Raf/MEK/ERK cascade. The PI3K/AKT pathway is thought to mediate the growth and survival signals in multiple IL-4 responsive cell types including T- and B- lymphocytes and natural killer cells.


Please access this pathway at NetSlim database.

If you use this pathway, please cite the following paper:
Kandasamy, K., Mohan, S. S., Raju, R., Keerthikumar, S., Kumar, G. S. S., Venugopal, A. K., Telikicherla, D., Navarro, J. D., Mathivanan, S., Pecquet, C., Gollapudi, S. K., Tattikota, S. G., Mohan, S., Padhukasahasram, H., Subbannayya, Y., Goel, R., Jacob, H. K. C., Zhong, J., Sekhar, R., Nanjappa, V., Balakrishnan, L., Subbaiah, R., Ramachandra, Y. L., Rahiman, B. A., Prasad, T. S. K., Lin, J., Houtman, J. C. D., Desiderio, S., Renauld, J., Constantinescu, S. N., Ohara, O., Hirano, T., Kubo, M., Singh, S., Khatri, P., Draghici, S., Bader, G. D., Sander, C., Leonard, W. J. and Pandey, A. (2010). NetPath: A public resource of curated signal transduction pathways.  Genome Biology . 11:R3.

Interactions (the order is not curated; it follows the arrows of the diagram):
1. IL2RG leads to JAK3 {p} + CEBPA + CY + NU (IL-4 induces interaction of the common gamma chain with JAK3.)
2. JAK3 {p} leads to FES
3. JAK3 {p} leads to INPP5D
4. JAK3 {p} leads to (IRS1 {P}, IRS2 {P}) (JAK3 associates with IRS1 in T cells and suggest that JAK/IRS association may be important for IRS-1 and IRS-2 tyrosine phosphorylation, which plays an important role in T lymphocyte activation.)
5. FES leads to (IRS1 {P}, IRS2 {P})
6. FES leads to PIK3R1
7. (IRS1 {P}, IRS2 {P}) leads to PTPN11 (IL-4 induces association of Shp2 with IRS2 in TS1/IRS-1 cells)
8. (IRS1 {P}, IRS2 {P}) leads to GRB2 + PIK3R1
9. PTPN11 leads to PIK3R1 + GRB2
10. PTPN11 leads to GAB2 (GAB2 interacts with SHP2 upon stimulation of BaF3 cells with IL-4.)
11. GAB2 leads to PIK3R2 (IL-4 induces tyrosine phosphorylation of GAB2 and its subsequent interaction with p85 in BaF3 cells.)
12. SOCS5 inhibits JAK1
13. JAK1 leads to IL4R {P} (IL-4 induces phosphorylation of JAK1 and subsequent association of JAK1 with IL-4 Receptor alpha chain.)
14. JAK1 leads to FES (IL-4 induces interaction of Fes with JAK1 and subsequent phosphorylation of Fes in M12 cells.)
15. JAK1 leads to INPP5D
16. JAK1 leads to STAT6 {p}
17. JAK1 leads to (IRS1 {P}, IRS2 {P})
18. STAT6 {p} leads to STAT6 {P} (IL-4 stimulation led to STAT6 phosphorylation on Ser and Tyr 641 and subsequent dimerization of STAT6 in 293T cells.)
19. STAT6 {P} leads to STAT6 {P} (dashed line)
20. PRKCZ (JAK1) leads to JAK1 (IL-4 stimulation leads to interaction of PRKCZ with JAK1 that subsequently leads to phosphorylation of JAK1 in primary embryo fibroblasts and 293 cells.)
21. TYK2 {P} leads to (IRS1 {P}, IRS2 {P}) (dashed line)
22. vesicle -- Ligand
23. SOCS1 inhibits JAK1 (IL-4 induces physical association of SOCS1 with JAK1 and subsequent inhibition of JAK1 by SOCS1 in 293T cells.)
24. DOK2 {p} leads to RASA1 (DOK2)
25. RASA1 (DOK2) leads to GRB2 (dashed line)
26. SOCS3 inhibits JAK1 (IL-4 stimulation Jak1 is a target of inhibition by both SOCS-1 and SOCS-3 in 293T cells.)
27. PTPN6 leads to PIK3R1 (IL-4 stimulation leads to interaction of SHP-1 with p85 alpha subunit of PI3-kinase and subsequent dephosphorylation of p85 alpha by SHP-1 in a B cell line.)
28. STAT3 {P} leads to STAT3 {P} (dashed line; IL-4 induces the Jak3-mediated phosphorylation and nuclear migration of STAT1, STAT3, and STAT5 in Spleen CD8+ T cells.)
29. STAT1 {P} leads to STAT1 {P} (dashed line; IL-4 induces the Jak3-mediated phosphorylation and nuclear migration of STAT1, STAT3, and STAT5 in Spleen CD8+ T cells.)
30. SHC1 {P} leads to GRB2
31. STAT5B {P} leads to STAT5A {P} (dashed line; IL-4 induces the Jak3-mediated phosphorylation and nuclear migration of STAT1, STAT3, and STAT5 in Spleen CD8+ T cells.)
32. SOS1 leads to MAPK1 {P} (dashed line)
33. CBL {P} leads to PIK3R2 (IL-4 induces interaction of p85 subunit of PI3-kinase with Cbl in BaF3 cells.)
34. STAT6 {P} leads to STAT6 {P} (dashed line; JAK1 phosphorylates STAT6 at tyrosine 641 under IL-4 stimulation and induces the translocation from cytoplasm to nucleus in Daudi cells and lung tumor myo fibroblasts respectively. It is PKC-zeta dependant translocation.)
35. STAT6 {P} leads to RELA (FOS) (IL-4 induces tyrosine phosphorylation of STAT6 and subsequent binding to p65 subunit of NFkB in B cells.)
36. PIK3CD leads to CHUK {P} (dashed line)
37. IKBKB {P} leads to NFKBIA {P}
38. IKBKB {P} leads to NFKB1 {P} (dashed line)
39. NFKB1 {P} leads to NFKB1 (dashed line; IL-4 stimulation leads to activation of NFkB1 and subsequent translocation to the nucleus in LNCaP.; Type your comment here)
40. PIK3CA leads to AKT1 {P} (dashed line)
41. AKT1 {P} leads to RPS6KB1 {p} (dashed line)
42. AKT1 {P} leads to BAD {P} (dashed line)
43. MAPK3 {P} leads to MAPK1 {p} (dashed line)
44. MAPK11 {p} leads to ATF2 (IL-4 induces the activation of p38 MAPK beta and subsequent phosphorylation of ATF-2 in mouse B cells.)
45. MAPK14 {p} leads to ELK1 (IL-4 induces activation of Elk1 by p38 MAPK alpha in mouse splenic B cells.)
46. MAPK14 {p} leads to ATF2
47. MAPK3 {p} leads to ELK1
48. MAPK3 {p} -> FOS RNA (transcription/translation)
49. STAT6 {P} leads to NCOA3 (FLNA) + CEBPB
50. gene expression -> BIRC5 RNA (transcription/translation) (this step -> GATA3 RNA (transcription/translation); this step -> HRH1 RNA (transcription/translation))

Also drawn, without a connecting line: (IRS1 {P}, IRS2 {P}); STAT5B {P}

Genes and proteins (54): MAPK3, BIRC5, STAT1, HRH1, NFIL3, PTPN11, STAT6, CEBPB, RELA, TYK2, FOS, GATA3, MAPK11, FLNA, FES, JAK2, SHC1, NFKB1, SOCS5, RPS6KB1, EP300, CEBPA, CBL, PTPN6, ATF2, INPP5D, IRS1, IRS2, PIK3R2, BAD, SOCS1, GAB2, MAPK14, ELK1, IL4, JAK1, STAT5B, IL2RG, AKT1, SOS1, IL4R, STAT3, MAPK1, PIK3CA, GRB2, PIK3CD, JAK3, DOK2, STAT5A, PIK3R1, NFKBIA, IKBKB, CHUK, SOCS3

Diagram labels: LEGEND; mRNA; Protein; Enzyme complex; Protein-protein interaction; Protein - protein dissociation; Leads to through unknown mechanism; Positive regulation of gene expression; Negative regulation of gene expression; Auto catalysis; Acetylation; Deacetylation; Phosphorylation; Dephosphorylation; Sumoylation; Desumoylation; Ubiquitination; Deubiquitination; Methylation; Demethylation; Palmitoylation; Proteolytic cleavage; Inhibition; Transport; Induced catalysis; Translocation; Plasma membrane; Cytoplasm; Extracellular; Endosome; Endoplasmic reticulum; Golgi apparatus; Mitochondrion; Nucleus
Notes on components:
- IL2RG: IL-4 induces the formation of a complex consisting of IL-4 receptor alpha and common gamma chain.
- PIK3CD: IL-4 induces the interaction of PIK3CD,PIK3CA with PIK3R1,PIK3R2 in human neutrophils.
- RASA1 (DOK2): IL-4 stimulation leads to tyrosine phosphorylation of DOK2 and subsequent interaction of DOK2 with N-terminal SH2 domain of RASA1 in 32D cells.
References:
- Kandasamy K et al. (2010) NetPath: a public resource of curated signal transduction pathways. Genome Biol. PMID 20067622